Regulon: FlrR regulon
Species: Lactococcus lactis subsp. lactis Il1403
Database: RegPrecise 3
Biological process: Drug resistance
Regulator family: TetR
Regulator locus tag: L162229
Regulog: FlrR - Streptococcaceae
Regulator type: Transcription factor
Regulation mode: repressor
Size: 2 genes in 2 operons
Method: comparative genomics reconstruction; positions are relative to the first gene's start codon

Regulated operons:
Operon flrR
  Site: TGTTACACTTGAAACT at -96 (score 5.9)
  flrR (L162229): Predicted drug resistance ranscriptional regulator, TetR family
Operon flr
  Site: AGTTTCAAGTGTAACA at -50 (score 5.9)
  flr (L161121): putative NADPH-dependent flavonoid reductase
